Pathway figure: Metabolic pathway of taurine synthesis
Paper: The Beneficial Effects of Taurine to Counteract Sarcopenia. Bianca Maria Scicchitano, et al. Curr Protein Pept Sci. 2018 Jul;19(7):673-680. PMC6040170, F2
Candidate Homo sapiens genes, from OCR of the figure and alias matching: CSAD, CDON

Caption: Metabolic pathway of taurine synthesis. Endogenous taurine synthesis occurs in the liver via the cysteine sulfinic acid pathway. The metabolic reaction involves a first oxidation of the sulfhydryl group of cysteine to cysteine sulfinic acid by the enzyme cysteine dioxygenase. Cysteine sulfinic acid is then decarboxylated to hypotaurine by the cystyeine sulfinate decarboxylase. Taurine is synthesized through the hypotaurine dehydrogenase-dependent oxidation of hypotaurine.
